DOLICHOLP (cpd26919) in ModelSEED biochemistry

formula C80H131O4P, charge -2, mass 1188.0; SMILES CC(C)=CCC/C(C)=C/CC/C(C)=C/CC/C(C)=C\CC/C(C)=C\CC/C(C)=C\CC/C(C)=C\CC/C(C)=C\CC/C(C)=C\CC/C(C)=C\CC/C(C)=C\CC/C(C)=C\CC/C(C)=C\CC/C(C)=C\CC/C(C)=C\CCC(C)CCOP(=O)([O-])[O-]; InChIKey BWKNNYLEGLXMHQ-AMBVJARFSA-L

Synonyms: C80 dolichol phosphate; a a dolichol-phosphate; a dolichol monophosphate; a dolichol phosphate; a dolichyl monophosphate; a dolichyl phosphate; a dolychol phosphate; dolichol-16 phosphate

MetaCyc CPD-17833, DOLICHOLP

Formed in:
- CPD-171 + General-Protein-Substrates <=> DOLICHOLP + O-D-MANNOSYL-PROTEIN (rxn17495, EC 2.4.1.109)
- General-Protein-Substrates + CPD-175 <=> D-Xylosylprotein + DOLICHOLP (rxn17623, EC 2.4.2.33)
- H2O + CPD-166 <=> H+ + beta-D-Glucose + DOLICHOLP (rxn17877, EC 3.1.4.48)
- H2O + CPD-171 <=> H+ + DOLICHOLP + MANNOSE (rxn17878, EC 3.1.4.49)
- H2O + OLIGOSACCHARIDE-DIPHOSPHODOLICHOL <=> 2 H+ + Oligosaccharide phosphate + DOLICHOLP (rxn18186, EC 3.6.1.44)
- CTP + DOLICHOL <=> H+ + CDP + DOLICHOLP (rxn19636, EC 2.7.1.108)
- H2O + Dolichyl diphosphate => Phosphate + H+ + DOLICHOLP (rxn19640, EC 3.6.1.43)
- CPD-171 + CPD-5164 <=> H+ + CPD-5165 + DOLICHOLP (rxn24087, EC 2.4.1.258)
- CPD-171 + CPD-5165 <=> H+ + CPD-5166 + DOLICHOLP (rxn24089, EC 2.4.1.259)
- CPD-171 + CPD-5166 <=> H+ + CPD-5167 + DOLICHOLP (rxn24091, EC 2.4.1.260)
- CPD-171 + CPD-5167 <=> H+ + CPD-5168 + DOLICHOLP (rxn24093, EC 2.4.1.261)
- CPD-166 + CPD-5168 <=> H+ + CPD-5169 + DOLICHOLP (rxn24095, EC 2.4.1.267)
- CPD-166 + CPD-5169 <=> H+ + CPD-5170 + DOLICHOLP (rxn24097, EC 2.4.1.265)
- CPD-166 + CPD-5170 <=> H+ + DOLICHOLP + OLIGOSACCHARIDE-DIPHOSPHODOLICHOL (rxn24099, EC 2.4.1.256)
- CTP + Dolichol <=> H+ + CDP + DOLICHOLP (rxn30659)
- CPD-166 + CPD-5170 <=> Oligosaccharide-PP-Dol + DOLICHOLP (rxn30857)
- H2O + CPD-18076 <=> 2 H+ + Oligosaccharide phosphate + DOLICHOLP (rxn41670, EC 3.6.1.44)
- CPD-166 + CPD-5170 <=> H+ + DOLICHOLP + CPD-18076 (rxn42839, EC 2.4.1.256)
- H2O + CPD-166 <=> D-Glucose + H+ + DOLICHOLP (rxn43541, EC 3.1.4.48)
- CPD-171 + Protein-L-serine-or-L-threonine <=> H+ + DOLICHOLP + O-D-MANNOSYL-PROTEIN (rxn46652, EC 2.4.1.109)
- Protein-L-serines + CPD-175 <=> H+ + Core-Protein-L-Ser-Xyl + DOLICHOLP (rxn48548, EC 2.4.2.33)
Consumed in:
- DOLICHOLP + UDP-GLUCOSE <=> UDP + CPD-166 (rxn17502, EC 2.4.1.117)
- UDP-N-acetylglucosamine + H+ + DOLICHOLP <=> UDP + Dolichyl N-acetyl-alpha-D-glucosaminyl phosphate (rxn17532, EC 2.4.1.153)
- GDP-mannose + DOLICHOLP <=> GDP + CPD-171 (rxn17615, EC 2.4.1.83)
- UDP-xylose + DOLICHOLP <=> UDP + CPD-175 (rxn17622, EC 2.4.2.32)
- DOLICHOLP => Dolichyl diphosphate (rxn17702, EC 2.7.4.20)
- UDP-N-acetylglucosamine + DOLICHOLP <=> UMP + CPD-190 (rxn17718, EC 2.7.8.15)
- H2O + DOLICHOLP => Phosphate + DOLICHOL (rxn19639, EC 3.1.3.51)
- UDP-glucose + DOLICHOLP <=> UDP + CPD-166 (rxn30574, EC 2.4.1.117, 2.4.1.117-)
- UDP-N-acetylglucosamine + DOLICHOLP <=> UDP + Dolichyl-beta-GlcNAc-P (rxn45664, EC 2.4.1.153)